OptFlux repository model iLB1027: Amino acid metabolism: Lysine biosynthesis
Organism: an organism that the file does not name
5 reactions and 5 genes.
The model file names no subsystems; reactions are grouped by the subsystem or pathway that their identifiers have in BiGG, VMH, KEGG or MetaCyc, so a group may be only a fragment of its pathway.

- Pyruvate + L-Aspartate 4-semialdehyde -> H+ + 2 H2O + L-2,3-Dihydrodipicolinate in the chloroplast. L-aspartate-4-semialdehyde hydro-lyase (adding pyruvate and cyclizing), encoded by G_307805.
- H+ + L-2,3-Dihydrodipicolinate + NADPH -> 2,3,4,5-Tetrahydrodipicolinate + NADP+ in the chloroplast. dihydrodipicolinate reductase (EC 1.5.1.34), encoded by G_309543.
- H+ + H2O + L-Glutamate + 2,3,4,5-Tetrahydrodipicolinate <-> 2-Oxoglutarate + LL-2,6-Diaminoheptanedioate in the chloroplast. LL-diaminopimelate aminotransferase, encoded by G_305044.
- LL-2,6-Diaminoheptanedioate <-> meso-2,6-Diaminoheptanedioate in the chloroplast. diaminopimelate epimerase, encoded by G_309839.
- meso-2,6-Diaminoheptanedioate + H+ -> L-Lysine + CO2 in the chloroplast. diaminopimelate decarboxylase (EC 4.1.1.20), encoded by G_308550.